gpr68 (ZFIN:ZDB-GENE-100419-2)
Organism: Danio rerio
Type: Gene Ontology causal activity model

Annotated activities:
- gpr68 has G protein-coupled receptor activity [direct assay: PMID 28270026]
- gpr68 acts causally upstream of or within response to cobalt ion [direct assay: PMID 28270026]
- gpr68 acts causally upstream of or within response to manganese ion [direct assay: PMID 28270026]
- gpr68 acts causally upstream of or within G protein-coupled receptor signaling pathway [direct assay: PMID 28270026]
- gpr68 acts causally upstream of or within response to acidic pH [direct assay: PMID 28270026]